Ak1 (MGI:MGI:87977)
Organism: Mus musculus
Type: Gene Ontology causal activity model

Annotated activities:
- Ak1 has AMP kinase activity [direct assay: PMID 7323947]
- Ak1 acts causally upstream of or within regulation of G1/S transition of mitotic cell cycle [direct assay: PMID 10557075]
Other statements:
- Ak1 (located in cytoplasm) [direct assay: PMID 10557075]
- Ak1 (located in outer dense fiber (part of sperm)) [direct assay: PMID 16790685]
- Ak1 (located in plasma membrane) [direct assay: PMID 10557075]
- Ak1 (located in sperm flagellum (part of sperm)) [direct assay: PMID 16790685]